Jazf1: innate immunity interactions
Curated in InnateDB. Organism: Mus musculus.

- Egr2 interacts with Jazf1 (physical association; Jazf1 dna). chromatin immunoprecipitation assay, CD4-positive helper T cell, lymphoid tissue, PMID 23548837